Pathway: pyridoxine 5'-phosphate biosynthesis
Organism: Synechococcus sp. (strain CC9311)

Class: Cofactor biosynthesis

Sub-pathway: pyridoxine 5'-phosphate from D-erythrose 4-phosphate
Step 5 of 5: Pyridoxine 5'-phosphate synthase, gene pdxJ (sync_1151), UniProt Q0IB11, EC 2.6.99.2
  3-amino-2-oxopropyl phosphate + 1-deoxy-D-xylulose 5-phosphate = pyridoxine 5'-phosphate + phosphate + 2 H2O + H(+) [RHEA:15265]
  Location: Cytoplasm
  Evidence for the pathway: by sequence model
